Dopamine (part 2 of 2)
Mus musculus, Comparative Toxicogenomics Database, MeSH D004298

- AM 1241 inhibits the reaction [[1-Methyl-4-phenyl-1,2,3,6-tetrahydropyridine affects dopamine metabolic process] which results in decreased abundance of Dopamine], in Hippocampus (PMID 28978077)
- baicalein inhibits the reaction [[Rotenone results in decreased dopamine metabolic process] which results in decreased abundance of Dopamine], in Corpus Striatum (PMID 27425033)
- baicalin inhibits the reaction [[1-Methyl-4-phenyl-1,2,3,6-tetrahydropyridine affects dopamine metabolic process] which results in decreased abundance of Dopamine], in Substantia Nigra (PMID 38016618)
- [bisphenol A affects dopamine metabolic process] which results in increased abundance of Dopamine, in Placenta (PMID 32071231)
- [bisphenol S affects dopamine metabolic process] which results in increased abundance of Dopamine, in Placenta (PMID 32071231)
- carbidopa, levodopa drug combination inhibits the reaction [[Rotenone affects dopamine metabolic process] which results in decreased abundance of Dopamine], in Brain (PMID 31820278)
- [Curcumin co-treated with Niacin co-treated with ZM 241385] inhibits the reaction [[Rotenone affects dopamine metabolic process] which results in decreased abundance of Dopamine], in Brain (PMID 31820278)
- Curcumin inhibits the reaction [[Rotenone affects dopamine metabolic process] which results in decreased abundance of Dopamine], in Brain (PMID 31820278)
- cyclohexyl carbamic acid 3'-carbamoylbiphenyl-3-yl ester inhibits the reaction [[1-Methyl-4-phenyl-1,2,3,6-tetrahydropyridine affects dopamine metabolic process] which results in decreased abundance of Dopamine], in Corpus Striatum (PMID 28092019)
- cyclohexyl carbamic acid 3'-carbamoylbiphenyl-3-yl ester inhibits the reaction [[1-Methyl-4-phenyl-1,2,3,6-tetrahydropyridine affects dopamine metabolic process] which results in decreased abundance of Dopamine], in Substantia Nigra (PMID 28092019)
- Ethanol promotes the reaction [[[manganese chloride results in increased abundance of Manganese] which affects dopamine metabolic process] which results in decreased abundance of Dopamine], in Brain (PMID 34590183)
- Folic Acid inhibits the reaction [[sodium arsenite affects dopamine metabolic process] which results in decreased abundance of Dopamine], in Cerebellum (PMID 39720976)
- geraniol inhibits the reaction [[1-Methyl-4-phenyl-1,2,3,6-tetrahydropyridine results in increased dopamine metabolic process] which results in decreased abundance of Dopamine], in Corpus Striatum (PMID 23943375)
- geraniol inhibits the reaction [[1-Methyl-4-phenyl-1,2,3,6-tetrahydropyridine results in increased dopamine metabolic process] which results in decreased abundance of Dopamine], in Substantia Nigra (PMID 24103762)
- ginsenoside Re inhibits the reaction [[Methamphetamine results in increased dopamine metabolic process] which results in decreased abundance of Dopamine], in Corpus Striatum (PMID 29467000)
- ginsenoside Re inhibits the reaction [[Methamphetamine results in increased dopamine metabolic process] which results in increased abundance of Dopamine metabolite], in Corpus Striatum (PMID 29467000)
- ginsenoside Re inhibits the reaction [PDYN gene mutant form promotes the reaction [[Methamphetamine results in increased dopamine metabolic process] which results in decreased abundance of Dopamine]], in Corpus Striatum (PMID 29467000)
- ginsenoside Re inhibits the reaction [PDYN gene mutant form promotes the reaction [[Methamphetamine results in increased dopamine metabolic process] which results in increased abundance of Dopamine metabolite]], in Corpus Striatum (PMID 29467000)
- GPX1 protein affects the reaction [[Methamphetamine affects dopamine metabolic process] which results in decreased abundance of Dopamine], in Corpus Striatum (PMID 34082047)
- HOTAIR affects the reaction [[1-Methyl-4-phenyl-1,2,3,6-tetrahydropyridine affects dopamine metabolic process] which results in decreased abundance of Dopamine], in Substantia Nigra (PMID 32968928)
- [Hydrogen Sulfide affects dopamine metabolic process] which results in increased abundance of Dopamine, in Brain Stem (PMID 36610655)
- Levodopa inhibits the reaction [[1-Methyl-4-phenyl-1,2,3,6-tetrahydropyridine affects dopamine metabolic process] which results in decreased abundance of Dopamine], in Hippocampus (PMID 33368846)
- [[manganese chloride results in increased abundance of Manganese] which affects dopamine metabolic process] which results in decreased abundance of Dopamine, in Brain (PMID 34590183)
- [Methamphetamine affects dopamine metabolic process] which results in decreased abundance of Dopamine, in Corpus Striatum (PMID 31422080, 34082047)
- [Methamphetamine results in increased dopamine metabolic process] which results in decreased abundance of Dopamine, in Corpus Striatum (PMID 29467000)
- [Methamphetamine results in increased dopamine metabolic process] which results in decreased abundance of Dopamine, in Nucleus Accumbens (PMID 29467000)
- [Methamphetamine results in increased dopamine metabolic process] which results in decreased abundance of Dopamine, in Tegmentum Mesencephali (PMID 29467000)
- [Methamphetamine results in increased dopamine metabolic process] which results in increased abundance of Dopamine metabolite, in Corpus Striatum (PMID 29467000)
- [Methamphetamine results in increased dopamine metabolic process] which results in increased abundance of Dopamine metabolite, in Nucleus Accumbens (PMID 29467000)
- [Methamphetamine results in increased dopamine metabolic process] which results in increased abundance of Dopamine metabolite, in Tegmentum Mesencephali (PMID 29467000)
- Niacin inhibits the reaction [[Rotenone affects dopamine metabolic process] which results in decreased abundance of Dopamine], in Brain (PMID 31820278)
- [Nicotine results in increased dopamine metabolic process] which results in increased abundance of Dopamine, in Brain, Extracellular Space (PMID 31945395)
- norbinaltorphimine inhibits the reaction [ginsenoside Re inhibits the reaction [PDYN gene mutant form promotes the reaction [[Methamphetamine results in increased dopamine metabolic process] which results in decreased abundance of Dopamine]]], in Corpus Striatum (PMID 29467000)
- norbinaltorphimine inhibits the reaction [ginsenoside Re inhibits the reaction [PDYN gene mutant form promotes the reaction [[Methamphetamine results in increased dopamine metabolic process] which results in increased abundance of Dopamine metabolite]]], in Corpus Striatum (PMID 29467000)
- PDYN gene mutant form promotes the reaction [[Methamphetamine results in increased dopamine metabolic process] which results in decreased abundance of Dopamine], in Corpus Striatum (PMID 29467000)
- PDYN gene mutant form promotes the reaction [[Methamphetamine results in increased dopamine metabolic process] which results in increased abundance of Dopamine metabolite], in Corpus Striatum (PMID 29467000)
- pyrrolidine dithiocarbamic acid affects the reaction [GPX1 protein affects the reaction [[Methamphetamine affects dopamine metabolic process] which results in decreased abundance of Dopamine]], in Corpus Striatum (PMID 34082047)
- pyrrolidine dithiocarbamic acid inhibits the reaction [[Methamphetamine affects dopamine metabolic process] which results in decreased abundance of Dopamine], in Corpus Striatum (PMID 34082047)
- [Rotenone affects dopamine metabolic process] which results in decreased abundance of Dopamine, in Brain (PMID 31820278)
- [Rotenone results in decreased dopamine metabolic process] which results in decreased abundance of Dopamine, in Corpus Striatum (PMID 27425033)
- [Simazine results in increased dopamine metabolic process] which results in decreased abundance of Dopamine, in Substantia Nigra (PMID 34936186)
- [Simazine results in increased dopamine metabolic process] which results in decreased abundance of Dopamine, in Corpus Striatum (PMID 34936186)
- [Simazine results in increased dopamine metabolic process] which results in increased abundance of Dopamine, in Embryo, Mammalian, Mesencephalon, Hybrid Cells, Cell Line (PMID 32822773)
- [SLC18A2 protein affects dopamine metabolic process] which results in decreased abundance of Dopamine metabolite, in Corpus Striatum (PMID 23287494)
- [sodium arsenite affects dopamine metabolic process] which results in decreased abundance of Dopamine, in Cerebellum (PMID 39720976)
- [Zinc Oxide results in increased dopamine metabolic process] which results in increased abundance of Dopamine, in Hippocampus (PMID 33247493)
- ZM 241385 inhibits the reaction [[Rotenone affects dopamine metabolic process] which results in decreased abundance of Dopamine], in Brain (PMID 31820278)
- [N-(1-adamantyl)-1-pentylindazole-3-carboxamide results in increased dopamine secretion] which results in increased secretion of Dopamine, in Nucleus Accumbens, Extracellular Space (PMID 27527584)
- Dieldrin promotes the reaction [[SNCA protein results in increased dopamine secretion, neurotransmission] which results in increased secretion of Dopamine], in Neostriatum (PMID 37607008)
- [SNCA protein results in increased dopamine secretion, neurotransmission] which results in increased secretion of Dopamine, in Neostriatum (PMID 37607008)
- exoenzyme C3, Clostridium botulinum inhibits the reaction [[Rotenone affects dopamine uptake] which results in decreased uptake of Dopamine], in Embryo, Mammalian, Mesencephalon, Cells, Cultured (PMID 30769001)
- [Rotenone affects dopamine uptake] which results in decreased uptake of Dopamine, in Embryo, Mammalian, Mesencephalon, Cells, Cultured (PMID 30769001)
- Simvastatin inhibits the reaction [[Rotenone affects dopamine uptake] which results in decreased uptake of Dopamine], in Embryo, Mammalian, Mesencephalon, Cells, Cultured (PMID 30769001)
- Dopamine results in increased glycosylation, in Hippocampus (PMID 6148936)
- Dopamine results in increased glycosylation, in Corpus Striatum (PMID 6148936)
- Dopamine results in increased glycosylation, in Neocortex (PMID 6148936)
- Dopamine inhibits the reaction [Amino Acids, Peptides, and Proteins results in increased lymphocyte activation], in Spleen (PMID 7558147)
- Dopamine inhibits the reaction [Amino Acids, Peptides, and Proteins results in increased lymphocyte activation], in Thymus Gland (PMID 7558147)
- [[perfluoro-n-nonanoic acid co-treated with perfluorodecanoic acid co-treated with perfluoroundecanoic acid co-treated with perfluorododecanoic acid co-treated with perfluorooctanoic acid co-treated with perfluorooctane sulfonic acid] results in increased negative regulation of dopamine biosynthetic process] which results in decreased abundance of Dopamine, in Brain (PMID 34371090)
- [propamocarb results in increased negative regulation of neurotransmitter secretion] which results in decreased secretion of Dopamine, in Colon (PMID 30251769)
- Dopamine analog results in increased neuron death, in Substantia Nigra, Dopaminergic Neurons (PMID 27026709)
- [[Hypochlorous Acid results in increased metabolism of Dopamine] which results in increased abundance of Dopamine analog] which results in increased neuron death, in Substantia Nigra, Dopaminergic Neurons (PMID 27026709)
- vanoxerine inhibits the reaction [Dopamine analog results in increased neuron death], in Substantia Nigra, Dopaminergic Neurons (PMID 27026709)
- [bisphenol A affects neurotransmitter metabolic process] which results in increased abundance of Dopamine, in Hippocampus (PMID 32027964)
- [Deferoxamine results in decreased neurotransmitter secretion] which results in decreased abundance of Dopamine, in Cerebral Cortex (PMID 39643152)
- A 68930 inhibits the reaction [[SCH 23390 co-treated with Dopamine] inhibits the reaction [[TNFSF11 protein co-treated with CSF1R protein] results in increased osteoclast differentiation]], in Bone Marrow, Macrophages, Cells, Cultured (PMID 21188452)
- [Dopamine co-treated with SCH 23390] inhibits the reaction [[TNFSF11 protein co-treated with CSF1R protein] results in increased osteoclast differentiation], in Bone Marrow, Macrophages, Cells, Cultured (PMID 21188452)
- [1-Methyl-4-phenylpyridinium results in decreased positive regulation of catecholamine secretion] which results in decreased secretion of Dopamine, in Dopaminergic Neurons, Hybrid Cells (PMID 26056851)
- [Methylmercury Compounds results in decreased positive regulation of catecholamine secretion] which results in decreased secretion of Dopamine, in Dopaminergic Neurons, Hybrid Cells (PMID 26056851)
- Dopamine deficiency inhibits the reaction [3,3'-diethyloxacarbocyanine results in increased positive regulation of cell death], in Dopaminergic Neurons, Cell Line (PMID 27510327)
- Dopamine deficiency inhibits the reaction [3,3'-dipropyl-2,2'-thiadicarbocyanine results in increased positive regulation of cell death], in Dopaminergic Neurons, Cell Line (PMID 27510327)
- Dopamine deficiency inhibits the reaction [3,3'-dipropylthiacarbocyanine results in increased positive regulation of cell death], in Dopaminergic Neurons, Cell Line (PMID 27510327)
- Dopamine deficiency inhibits the reaction [Rotenone results in increased positive regulation of cell death], in Dopaminergic Neurons, Cell Line (PMID 27510327)
- Dopamine analog results in increased positive regulation of cytokine production involved in inflammatory response, in Brain (PMID 27026709)
- [1-Methyl-4-phenyl-1,2,3,6-tetrahydropyridine results in decreased positive regulation of dopamine biosynthetic process] which results in decreased abundance of Dopamine, in Corpus Striatum (PMID 19594327)
- Ketoconazole inhibits the reaction [Nicotine inhibits the reaction [[1-Methyl-4-phenyl-1,2,3,6-tetrahydropyridine results in decreased positive regulation of dopamine biosynthetic process] which results in decreased abundance of Dopamine]], in Corpus Striatum (PMID 19594327)
- Nicotine inhibits the reaction [[1-Methyl-4-phenyl-1,2,3,6-tetrahydropyridine results in decreased positive regulation of dopamine biosynthetic process] which results in decreased abundance of Dopamine], in Corpus Striatum (PMID 19594327)
- [Methamphetamine results in decreased positive regulation of dopamine metabolic process] which results in decreased abundance of Dopamine, in Frontal Lobe (PMID 24072398)
- [Methamphetamine results in decreased positive regulation of dopamine metabolic process] which results in decreased abundance of Dopamine, in Corpus Striatum (PMID 24072398)
- [Methamphetamine results in increased positive regulation of dopamine metabolic process] which results in decreased abundance of Dopamine, in Corpus Striatum (PMID 26283213)
- Dopamine results in increased positive regulation of macrophage chemotaxis, in Bone Marrow, Macrophages, Cells, Cultured (PMID 24486959)
- ginsenoside Re inhibits the reaction [[Methamphetamine results in increased positive regulation of microglial cell activation] which results in decreased abundance of Dopamine], in Corpus Striatum (PMID 29467000)
- [1-Methyl-4-phenyl-1,2,3,6-tetrahydropyridine results in increased positive regulation of neuron death] which results in decreased abundance of Dopamine, in Pars Compacta, Dopaminergic Neurons (PMID 31351185)
- IL17A protein promotes the reaction [[1-Methyl-4-phenyl-1,2,3,6-tetrahydropyridine results in increased positive regulation of neuron death] which results in decreased abundance of Dopamine], in Pars Compacta, Dopaminergic Neurons (PMID 31351185)
- Dopamine deficiency inhibits the reaction [3,3'-diethyloxacarbocyanine results in increased positive regulation of reactive oxygen species biosynthetic process], in Dopaminergic Neurons, Cell Line (PMID 27510327)
- Dopamine deficiency inhibits the reaction [3,3'-dipropyl-2,2'-thiadicarbocyanine results in increased positive regulation of reactive oxygen species biosynthetic process], in Dopaminergic Neurons, Cell Line (PMID 27510327)
- Dopamine deficiency inhibits the reaction [3,3'-dipropylthiacarbocyanine results in increased positive regulation of reactive oxygen species biosynthetic process], in Dopaminergic Neurons, Cell Line (PMID 27510327)
- Dopamine deficiency inhibits the reaction [Rotenone results in increased positive regulation of reactive oxygen species biosynthetic process], in Dopaminergic Neurons, Cell Line (PMID 27510327)
- Dopamine analog results in increased positive regulation of tumor necrosis factor production, in Brain (PMID 27026709)
- Acetylcysteine inhibits the reaction [Dopamine results in increased P-type sodium:potassium-exchanging transporter activity], in Brain, Synaptosomes (PMID 36104498)
- Dopamine results in increased P-type sodium:potassium-exchanging transporter activity, in Brain, Synaptosomes (PMID 36104498)
- [manganese chloride affects regulation of dopamine metabolic process] which results in decreased abundance of Dopamine, in Olfactory Bulb (PMID 28539244)
- [Reserpine affects regulation of dopamine metabolic process] which results in decreased abundance of Dopamine, in Spinal Cord (PMID 31926196)
- [Simazine results in increased regulation of dopamine metabolic process] which affects the abundance of Dopamine, in Dopaminergic Neurons, Hybrid Cells (PMID 29137186)
- 5,7-dimethoxycoumarin inhibits the reaction [[Vincristine affects regulation of neurotransmitter secretion] which affects the secretion of and affects the abundance of Dopamine], in Frontal Lobe, Hippocampus (PMID 37920212)
- [Vincristine affects regulation of neurotransmitter secretion] which affects the secretion of and affects the abundance of Dopamine, in Frontal Lobe, Hippocampus (PMID 37920212)
- [Meloxicam results in decreased response to formaldehyde] which results in decreased abundance of Dopamine, in Brain (PMID 28422384)
- [Silymarin results in decreased response to formaldehyde] which results in increased abundance of Dopamine, in Brain (PMID 28422384)
- Dopamine analog results in decreased walking behavior (PMID 27026709)
- vanoxerine inhibits the reaction [Dopamine analog results in decreased walking behavior] (PMID 27026709)
